# C1b-C4a:C6a+*-*+O4a:C1b-C1b
KEGG reaction class RC00584 (atom-type changes at the reaction centre, the different atoms and the matched atoms)

Substrate-product pairs:
- Hexadecanoic acid / Pentadecanal

Reactions:
- Hexadecanoic acid + 2 Hydrogen peroxide <=> Pentadecanal + CO2 + 3 H2O (R01703)
